Text mining of the figure suggests these Homo sapiens genes: RASIP1, MYO18B, LAMC1, SHE, PLAC1, TOLLIP, FADD, IL6, TIRAP, LBP, TAB2, TRA, IRAK4, CD4, CD6, TOE1, CTSK, TLR9, CPO, IRF3

Caption: (A) The network represents the co-expression correlations between the significantly differentially expressed mRNA and lncRNA transcripts (|COR| > 0.95, P < 0.05). Circles indicate lncRNA transcripts and triangles indicate mRNA transcripts. Solid lines indicate positive correlations, and dashed lines indicate negative correlations. Red represents upregulated, and green represents downregulated. (B) KEGG analysis suggested that lncRNA-coexpressed mRNAs were mainly targeted to the Toll-like receptor signaling pathway (http://www.genome.jp/kegg). Blue represents significant genes in this pathway of SAH, and pentagrams represent significant lncRNA-coexpressed genes.
Paper: High-Throughput Sequencing and Co-Expression Network Analysis of lncRNAs and mRNAs in Early Brain Injury Following Experimental Subarachnoid Haemorrhage. Jianhua Peng, et al. Sci Rep. 2017;7:46577. PMC5394545, F5
Pathway figure: High-Throughput Sequencing and Co-Expression Network Analysis of lncRNAs and mRNAs in Early Brain Injury Following Experimental Subarachnoid Haemorrhage.
